TYRO protein tyrosine kinase binding protein
KEGG ortholog K07992
Symbol: TYROBP, DAP12

Pathways
- Osteoclast differentiation (map04380)
- Natural killer cell mediated cytotoxicity (map04650)

Diseases
- Nasu-Hakola disease (H00438)

Genes in model organisms
- Homo sapiens (human): TYROBP
- Mus musculus (house mouse): Tyrobp
- Rattus norvegicus (rat): Tyrobp
- Danio rerio (zebrafish): tyrobp

References
- Lanier LL et al. Immunoreceptor DAP12 bearing a tyrosine-based activation motif is involved in activating NK cells. Nature 391:703-7 (1998) PMID:9490415
